Organism: Escherichia coli O9:H4 (strain HS)

Sub-pathway: 4-aminobutanal from putrescine (transaminase route)
Step 1 of 1: Putrescine aminotransferase, gene patA (EcHS_A3255), UniProt A8A4N0, EC 2.6.1.82, 2.6.1.29
  an alkane-alpha,omega-diamine + 2-oxoglutarate => an omega-aminoaldehyde + L-glutamate [RHEA:18217]
  putrescine + 2-oxoglutarate => 1-pyrroline + L-glutamate + H2O [RHEA:12268]
  cadaverine + 2-oxoglutarate => 5-aminopentanal + L-glutamate [RHEA:61624]
  Cofactors: pyridoxal 5'-phosphate
  Evidence for the pathway: by sequence model

Sub-pathway: 4-aminobutanoate from 4-aminobutanal
Step 1 of 1: Gamma-aminobutyraldehyde dehydrogenase, gene patD (EcHS_A1528), UniProt A8A002, EC 1.2.1.19, 1.2.1.-
  4-aminobutanal + NAD(+) + H2O => 4-aminobutanoate + NADH + 2 H(+) [RHEA:19105]
  5-aminopentanal + NAD(+) + H2O => 5-aminopentanoate + NADH + 2 H(+) [RHEA:61632]
  Function: Catalyzes the oxidation 4-aminobutanal (gamma-aminobutyraldehyde) to 4-aminobutanoate (gamma-aminobutyrate or GABA). This is the second step in one of two pathways for putrescine degradation, where putrescine is converted into 4-aminobutanoate via 4-aminobutanal. Also functions as a 5-aminopentanal dehydrogenase in a a L-lysine degradation pathway to succinate that proceeds via cadaverine, glutarate and L-2-hydroxyglutarate.
  Evidence for the pathway: by sequence model

Pathway: putrescine degradation (amine and polyamine degradation) in Escherichia coli O9:H4 (strain HS).
